Pathway figure: Common pathways of metabolism of methyl paraben, ethyl paraben, propyl paraben, and butyl parabenMethyl paraben: R = –CH3; ethyl paraben: R = CH2–CH3; propyl paraben: R = CH2–CH2–CH3; butyl paraben: R = CH2–CH2–CH2–CH3
Paper: Application of grouping and read-across for the evaluation of parabens of different chain lengths with a particular focus on endocrine properties. Susann Fayyaz, et al. Arch Toxicol. 2021;95(3):853-881. PMC7904550, F1

Caption: Common pathways of metabolism of methyl paraben, ethyl paraben, propyl paraben, and butyl parabenMethyl paraben: R = –CH3; ethyl paraben: R = CH2–CH3; propyl paraben: R = CH2–CH2–CH3; butyl paraben: R = CH2–CH2–CH2–CH3. Black arrows relate to phase I enzymes and white arrows to phase II enzymes (UGT: Uridine 5′-diphospho-glucuronosyltransferase). Parent compound and metabolites are presented in bold font; enzymes and their further substrates in normal font. The major metabolic pathway for parabens (metabolism back to p-hydroxybenzoic acid followed by conjugation) is highlighted by the black frame; the subordinate pathway (direct sulfation/glucuronidation of the parent compound) by the grey frame
